SEC11C
Organism: Homo sapiens
Identifier: Q9BY50
Protein name: Signal peptidase complex catalytic subunit SEC11C

Regulation collected from pathway and interaction resources:
FOXP3 (Forkhead box protein P3) regulates transcription of SEC11C [HTRIdb; PMID 20554955]
Binding partners, no direction known: SPCS3 [HINT, IntAct; PMID 33961781, 34388369]

Intercellular roles and location: intracellular, transmembrane, transmembrane predicted